cAMP response element modulator
KEGG ortholog K09052
Symbol: CREM

Pathways
Adrenergic signaling in cardiomyocytes (map04261)
map04900 (map04900)

Functional classification
KEGG Orthology (KO) > Brite Hierarchies > Protein families: genetic information processing > Transcription factors
Transcription factors > Eukaryotic type > Basic leucine zipper (bZIP) > CREB

Genes in model organisms
Homo sapiens (human): CREM
Mus musculus (house mouse): Crem
Rattus norvegicus (rat): Crem
Danio rerio (zebrafish): cremb, crema

References
Nagamori I et al. Transcription factors, cAMP-responsive element modulator (CREM) and Tisp40, act in concert in postmeiotic transcriptional regulation. J Biol Chem 281:15073-81 (2006) doi:10.1074/jbc.M602051200
